The Cadmium Tolerance Efflux Pump (CTEP) Family (TC 9.A.43)

Transporter Classification Database family. Class 9: Incompletely Characterized Transport Systems; subclass 9.A: Recognized transporters of unknown biochemical mechanism. Superfamily: Ankyrin Repeat Domain-containing (Ank) Superfamily.

Cadmium (Cd) causes the generation of reactive oxygen species (ROS), which in turn causes cell damage. Kim et al (2008) isolated a novel gene from a wheat root cDNA library, which conferred Cd2+-specific tolerance when expressed in Saccharomyces cerevisiae. The gene, called TaTM20, for Triticum aestivum transmembrane 20, encodes a hydrophobic polypeptide of 889 amino acids, containing 20 transmembrane domains arranged as a 5-fold internal repeating unit of 4 transmembrane domains each. Expression of TaTM20 in yeast cells stimulated Cd2+ efflux resulting in a decrease in the content of yeast intracellular Cd2+. TaTM20-induced Cd2+ tolerance was maintained in yeast even under conditions of reduced glutathione (GSH). Thus, TaTM20 enhances Cd2+ tolerance in yeast through the stimulation of Cd2+ efflux from the cell, partially independent of GSH. Treatment of wheat seedlings with Cd2+ induced their expression of TaTM20, decreasing subsequent root Cd2+ accumulation and suggesting a possible role for TaTM20 in Cd2+ tolerance in wheat (Kim et al. 2008). The proteins of this family seem to be exclusively from plants, but many of them do not have the 4 TMS repeats. They instead each have a single 4 TMS unit, usually at their C-termini. It is possible that these proteins are related to the bacterial protein in TC family 9.B.257, but this has not been examined carefully.